Organism: Pseudomonas aeruginosa PAO1
Location: Cytoplasmic
Specific function: protein kinase activity

Protein: conserved hypothetical protein (PA0588); also called yeaG